Equation: (2E)-geranyl diphosphate + H2O = (1S,2S,4R)-endo-fenchol + diphosphate
Left side:
- (2E)-geranyl diphosphate [geranyl diphosphate(3−)]: CHEBI:58057; formula C10H17O7P2, charge -3; SMILES CC(C)=CCC/C(C)=C/COP(=O)([O-])OP(=O)([O-])[O-]
- H2O [water]: CHEBI:15377; formula H2O, charge 0; SMILES O
Right side:
- (1S,2S,4R)-endo-fenchol [(−)-endo-fenchol]: CHEBI:15405; formula C10H18O, charge 0; SMILES CC1(C)[C@@H]2CC[C@@](C)(C2)[C@@H]1O
- diphosphate [diphosphate(3−)]: CHEBI:33019; formula HO7P2, charge -3; SMILES O=P([O-])([O-])OP(=O)([O-])O
Reaction SMILES (left to right): CC(C)=CCC/C(C)=C/COP(=O)([O-])OP(=O)([O-])[O-].[H]O[H]>>CC1(C)[C@@H]2CC[C@@](C)(C2)[C@@H]1O.O=P([O-])([O-])OP(=O)([O-])O
Status: approved, chemically balanced.

Enzymes curated in Swiss-Prot (4 proteins, 4 organisms):
- Lavandula pedunculata subsp. lusitanica (French lavender): FENS (T1RRR9; physiological direction left-to-right; experimental; PMID:24943828)
- Lavandula stoechas (Butterfly lavender): FENS (T1RRJ4; physiological direction left-to-right; experimental; PMID:24943828)
- Lavandula viridis (Green lavender): FENS (T1RR72; physiological direction left-to-right; experimental; PMID:24943828)
- Ocimum basilicum (Sweet basil): FES (Q5SBP2; experimental; PMID:15516500)

Literature: PMID:2919880, PMID:3170591, PMID:15516500

Enzyme classification: EC 4.2.3.10, (-)-endo-fenchol synthase
Gene Ontology function: GO:0050437 (-)-endo-fenchol synthase activity
Cross-references: MetaCyc 4.2.3.10-RXN; KEGG R02004
Rhea entry RHEA:20565.
